MNXR105524: Amino Acid-Polyamine-Organocation (APC)

Reaction: L-alanine (MNXM1105732) [side 1] + L-asparagine (MNXM1107821) [side 2] = L-alanine (MNXM1105732) [side 2] + L-asparagine (MNXM1107821) [side 1]
Mass and charge balanced. Transport between compartments.
EC numbers: 2.A.3.8.1

The same reaction in each source database:
- BiGG r1567 (Amino Acid-Polyamine-Organocation (APC)): L-Alanine [cytosol] + L-Asparagine [extracellular] = L-Asparagine [cytosol] + L-Alanine [extracellular]
- VMH r1567: L-alanine [extracellular] + L-asparagine [cytosol] => L-alanine [cytosol] + L-asparagine [extracellular]
